Aminomethyltransferase (Aminomethyltransferase, mitochondrial, GDCST, UniProt O65396)

Organism: Arabidopsis thaliana
EC: 2.1.2.10

Reactions catalysed
Glycine + Tetrahydrofolic acid => Ammonium + 5,10-Methylene-THF

Function
The glycine decarboxylase (GDC) or glycine cleavage system catalyzes the degradation of glycine.